Text mining of the figure suggests these Homo sapiens genes: HGF, TNFSF13B, MIF, BCR, PTPRZ1, CD74, CD44, TNFRSF13C, SYK, PIM2

Caption: Schematic representation of cytokines and their receptors regulating peripheral B-cell survival. B-cell homeostasis relies on three cascades, BCR, TNFSF13B (BAFF)/TNFRSF13C (BAFFR) and MIF/CD74. The crosstalk between these cascades is shown. CD74 activation by MIF leads to the elevation of HGF and its receptor, HGFR (c-Met). HGFR engages with CD74 and CD44 on the cell membrane and, together with HGF, initiates an additional signalling pathway, leading to the up-regulation of MK. MK binding to its receptor, PTPRZ1 (RPTPζ), results in a survival pathway that involves the phosphorylation of Akt and Syk and elevation of Bcl2 levels.
Paper: Midkine as a regulator of B cell survival in health and disease. Sivan Cohen, et al. Br J Pharmacol. 2014 Feb;171(4):888-895. PMC3925027, F2
Pathway figure: Cytokines and their receptors regulating peripheral B-cell survival
